Organism: Mus musculus
Source: PhosphoSitePlus regulatory sites

Modified sites with a known effect (1):
- T1572 phosphorylation: EPIQLPKtPAKLRNN | function: enzymatic activity, induced | process: cytoskeletal reorganization | PMID 18628310

Protein: Kalrn (kalirin, RhoGEF kinase)
Protein type: EC 2.7.11.1; GEF; GEF, Rac/Rho; KINASE; Kinase, protein; Protein kinase, CAMK; Protein kinase, Ser/Thr (non-receptor)
UniProt: A2CG49
